α-cyano-4-hydroxycinnamate
Type: synthetic organic

Targets:
mitochondrial pyruvate carrier 1 [Mpc1] (inhibitor, inhibition; pIC50 5.8; rat; PMID 1156402)
mitochondrial pyruvate carrier 2 [Mpc2] (inhibitor, inhibition; pIC50 5.8; rat; PMID 1156402)